Metabolic pathway of AB and GPCRs in Alzheimer's disease
A Novel Method for Drug Screen to Regulate G Protein-Coupled Receptors in the Metabolic Network of Alzheimer's Disease. Yang Li, et al. Biomed Res Int. 2018;2018:5486403. PMC5838471, Figure 1

Metabolic pathway of Aβ and GPCRs in Alzheimer's disease. The crystal structure of each protein is shown in a secondary structure cartoon representation, whereas each ligand is showed in a ball-and-stick model. The APP related proteins are painted in blue. The receptors are painted in green while the ion channel receptor (NMDAR) is painted in orange and green. The enzymes are painted in orange while the activator of an enzyme (p35) is painted in yellow. And other proteins are painted in purple. The GPCRs are marked with red descriptive texts. Black arrows represent direct molecular interaction while blue arrows with a minus sign represent the inhibiting effect. Green arrows with a plus sign represent the agonist stimulation of the GPCRs activating the related enzymes.

Candidate Homo sapiens genes, from OCR of the figure and alias matching: APP, GPR3, CXCR2, CHAT, CDK5, BAD, GSK3A
